Caption: Proposed model illustrating how plasma membrane glycosylated sterols (GS) modulate cold sensitivity in tomato. An increased ratio of glycosylated to free sterols (GS/FS) enhances membrane structural integrity and functionality, promoting jasmonic JA biosynthesis and signaling, which activates the CBF–COR cold-response pathway, antioxidant defenses, and polyamine biosynthesis. Collectively, these responses mitigate chilling injury. In contrast, a low GS/FS ratio impairs membrane structure and stress signaling, resulting in elevated cold sensitivity
Paper: Glycosylated sterols enhance cold tolerance in tomato via membrane stabilization and jasmonate signaling. Cuiyun Deng, et al. Plant Physiol. 2025 Oct;199(2). PMC12516492, F8
Pathway figure: Proposed model illustrating how plasma membrane glycosylated sterols (GS) modulate cold sensitivity in tomato
